Curated chemical-gene interactions, Comparative Toxicogenomics Database
Organism: Homo sapiens

The compound results in increased expression of mRNA:
- ACOX1, CPT1A (PMID 22227333)
- HMOX1 (PMID 30544155)

The compound results in increased expression of protein:
- HMOX1, NFE2L2 (PMID 30544155)
- SLC2A4 (PMID 34342938)

The compound results in decreased activity of protein:
- PCK1, PYGL (PMID 34342938)
- PTPN1 (PMID 33992895)

The compound results in increased activity of protein:
- GYS2 (PMID 34342938)

The compound results in decreased ubiquitination of protein:
- NFE2L2 (PMID 30544155)

The compound binds to protein:
- PTPN1 (PMID 33992895)

The compound results in decreased expression of mRNA:
- PTPN1 (PMID 33992895)

The compound results in decreased expression of protein:
- PTPN1 (PMID 33992895)

Interactions in context:
- [p-coumaric acid co-treated with the compound] results in increased expression of and results in increased phosphorylation of AKT protein (PMID 34342938)
- the compound results in increased expression of and results in increased phosphorylation of AKT protein (PMID 34342938)
- [[the compound co-treated with procyanidin B3] co-treated with Catechin] results in increased expression of AQP3 mRNA (PMID 33294640)
- the compound inhibits the reaction [TNF protein results in increased secretion of CXCL8 protein] (PMID 27473819)
- [p-coumaric acid co-treated with the compound] results in decreased expression of and results in decreased phosphorylation of GSK3B protein (PMID 34342938)
- the compound results in decreased expression of and results in decreased phosphorylation of GSK3B protein (PMID 34342938)
- [the compound co-treated with p-coumaric acid] results in increased activity of GYS2 protein (PMID 34342938)
- [p-coumaric acid co-treated with the compound] results in increased expression of and results in increased phosphorylation of IRS1 protein (PMID 34342938)
- the compound results in increased expression of and results in increased phosphorylation of IRS1 protein (PMID 34342938)
- the compound binds to and results in decreased activity of KCNH1 protein (PMID 32533968)
- the compound binds to [TLR4 protein binds to LY96 protein] (PMID 26037075)
- the compound inhibits the reaction [Lipopolysaccharides results in increased expression of LY96 mRNA] (PMID 26037075)
- the compound inhibits the reaction [Lipopolysaccharides results in increased phosphorylation of MAPK14 protein] (PMID 26037075)
- the compound affects the localization of and results in increased activity of and results in increased stability of NFE2L2 protein (PMID 30544155)
- the compound inhibits the reaction [Lipopolysaccharides results in increased expression of NFKB1 mRNA] (PMID 26037075)
- the compound inhibits the reaction [Lipopolysaccharides results in increased expression of NFKB1 protein] (PMID 26037075)
- [the compound co-treated with p-coumaric acid] results in decreased activity of PCK1 protein (PMID 34342938)
- [p-coumaric acid co-treated with the compound] results in increased expression of and results in increased phosphorylation of PIK3R1 protein (PMID 34342938)
- the compound results in increased expression of and results in increased phosphorylation of PIK3R1 protein (PMID 34342938)
- [the compound co-treated with p-coumaric acid] results in decreased activity of PYGL protein (PMID 34342938)
- [the compound co-treated with p-coumaric acid] results in increased expression of SLC2A4 protein (PMID 34342938)
- the compound inhibits the reaction [Lipopolysaccharides results in increased expression of and results in increased secretion of TNF protein] (PMID 26037075)
- the compound inhibits the reaction [Lipopolysaccharides results in increased expression of TRAF6 mRNA] (PMID 26037075)
- the compound inhibits the reaction [Oxygen deficiency results in decreased expression of TXNRD1 protein] (PMID 35883890)

Effects on cell and tissue processes:
- [the compound results in decreased activity of KCNH1 protein] which results in decreased cell migration, in Hep G2 Cells (PMID 32533968)
- [the compound results in decreased activity of KCNH1 protein] which results in decreased cell population proliferation, in Hep G2 Cells (PMID 32533968)
- [p-coumaric acid co-treated with the compound] results in increased negative regulation of gluconeogenesis, in Cell Line, Tumor, Hep G2 Cells (PMID 34342938)
- the compound results in increased negative regulation of gluconeogenesis, in Cell Line, Tumor, Hep G2 Cells (PMID 34342938)
- AGL 2263 inhibits the reaction [the compound inhibits the reaction [INS protein results in increased negative regulation of glucose import]], in Cell Line, Tumor, Hep G2 Cells (PMID 34342938)
- AZD8186 inhibits the reaction [the compound inhibits the reaction [INS protein results in increased negative regulation of glucose import]], in Cell Line, Tumor, Hep G2 Cells (PMID 34342938)
- [p-coumaric acid co-treated with the compound] inhibits the reaction [[INS protein results in increased negative regulation of glucose import] which results in decreased transport of Glucose], in Cell Line, Tumor, Hep G2 Cells (PMID 34342938)
- the compound inhibits the reaction [INS protein results in increased negative regulation of glucose import], in Cell Line, Tumor, Hep G2 Cells (PMID 34342938)
- the compound inhibits the reaction [[INS protein results in increased negative regulation of glucose import] which results in decreased transport of Glucose], in Cell Line, Tumor, Hep G2 Cells (PMID 34342938)
- AGL 2263 inhibits the reaction [the compound inhibits the reaction [INS protein results in increased negative regulation of glycogen biosynthetic process]], in Cell Line, Tumor, Hep G2 Cells (PMID 34342938)
- AZD8186 inhibits the reaction [the compound inhibits the reaction [INS protein results in increased negative regulation of glycogen biosynthetic process]], in Cell Line, Tumor, Hep G2 Cells (PMID 34342938)
- [p-coumaric acid co-treated with the compound] inhibits the reaction [INS protein results in increased negative regulation of glycogen biosynthetic process], in Cell Line, Tumor, Hep G2 Cells (PMID 34342938)
- the compound inhibits the reaction [INS protein results in increased negative regulation of glycogen biosynthetic process], in Cell Line, Tumor, Hep G2 Cells (PMID 34342938)
- [p-coumaric acid co-treated with the compound] results in increased positive regulation of glucose metabolic process, in Cell Line, Tumor, Hep G2 Cells (PMID 34342938)
- the compound results in increased positive regulation of glucose metabolic process, in Cell Line, Tumor, Hep G2 Cells (PMID 34342938)
- the compound inhibits the reaction [Hydrogen Peroxide results in increased positive regulation of hydrogen peroxide-induced cell death], in Kidney Tubules, Proximal, Cell Line (PMID 35883890)
- [the compound results in increased protein localization to nuclear body] which affects the localization of NFE2L2 protein, in Hep G2 Cells (PMID 30544155)
- the compound inhibits the reaction [[Palmitic Acid results in increased triglyceride metabolic process] which results in increased abundance of Triglycerides], in Liver, Hep G2 Cells (PMID 22227333)

Compound: procyanidin B1 (MeSH C479579)
